Class: voltage-gated ion channel

Ligands:
- Approved drug: mibefradil (channel blocker, antagonist; pIC50 6.5; rat; PMID 10665814)
- Approved drug: ziconotide (channel blocker, antagonist; pIC50 6.3; rat; PMID 10938268)
- ω-PnTx3-3 (channel blocker; rat; PMID 10884557)
- ω-conotoxin CVIA (channel blocker, antagonist; pIC50 6.1; rat; PMID 10938268)
- ω-conotoxin CVIB (channel blocker, antagonist; pIC50 8.0; rat; PMID 10938268)
- ω-conotoxin CVIC (channel blocker, antagonist; pIC50 7.5; rat; PMID 10938268)
- ω-conotoxin CVID (channel blocker, antagonist; pIC50 4.2; rat; PMID 10938268)
- ω-conotoxin GVIA (channel blocker, antagonist; pIC50 6.0; rat; PMID 10938268)
- ω-conotoxin MVIIC (channel blocker, antagonist, family selective; pIC50 8.2-9.2; rat; PMID 10938268)
- ω-conotoxin MVIID (channel blocker; pIC50 9.0; bovine)
- ω-phonetoxin-IIA (channel blocker; pKd 9.2; rat; PMID 9683727)
- Cd2+ (channel blocker; pIC50 6.0-6.3; rabbit)
- DW13.3 (channel blocker; pEC50 8.4; rat; PMID 9687583)
- Ni2+ (channel blocker; rat; PMID 8661496)
- PnTx-3-6 (channel blocker; pIC50 6.6; rat; PMID 15933156)
- ω-agatoxin IIIA (gating inhibitor, antagonist; pKd 9.3; rat; PMID 8182443, 11929883)
- ω-agatoxin IVA (gating inhibitor, antagonist, selective; pIC50 7.0-8.7; rat; P current component: Kd =~2nM, Q component Kd= >100nM; PMID 10321243, 1311418)
- ω-agatoxin IVB (gating inhibitor, antagonist, selective; pKd 8.5; rat; PMID 8232218)
- ω-grammotoxin SIA (gating inhibitor, antagonist; pIC50 6.7-7.1; rat; PMID 9415720, 8394998)
- kurtoxin (gating inhibitor, antagonist; pEC50 7.8; rat; PMID 11896142)

Target: Cav2.1
Family: Voltage-gated calcium channels  (CaV)
Genes: human CACNA1A; mouse Cacna1a; rat Cacna1a